diiodine (Homo sapiens): relations recorded in HumanCyc
These relations were computed from reaction records, so a cited paper may support only one of the underlying steps.

diiodine is produced from hydrogen peroxide [PMID 1722671]; iodide [PMID 1722671].